Curated chemical-gene interactions, Comparative Toxicogenomics Database
Organism: Mus musculus

The compound results in decreased expression of:
- Plau, Plaur (PMID 19551865)

The compound affects the localization of protein:
- Itgb1 (PMID 19551865)

The compound results in decreased activity of protein:
- Mmp14 (PMID 19551865)

The compound results in decreased phosphorylation of protein:
- Ptk2 (PMID 19551865)

Effects on cell and tissue processes:
- the compound results in decreased endothelial cell migration, in Endothelial Cells, Cell Line (PMID 19551865)
- the compound results in decreased lamellipodium assembly, in Endothelial Cells, Cell Line (PMID 19551865)
- the compound results in decreased sprouting angiogenesis, in Endothelial Cells, Cell Line (PMID 19551865)

Compound: YSNSG cyclopeptide (MeSH C521292)
